Monkeyflower_pigmentation_v2 (Virtual Cell model, repository virtualcell/vcdb)

cloned from 'Monkeyflower_pigmentation_v2' owned by user colreeze
cloned from 'Field_data_new_numbers' owned by user mblinov
cloned from 'Yuan_Monkeyflower_pigmentation_t1' owned by user colreeze
cloned from 'Monkeyflower_pigmentation' owned by user mblinov


Species
- A: initial ((vcField('Noise_100_tif1', 'Channel0', 0.0, 'Volume') / 255.0) * 0.2)
- I: initial 0

Reactions
1. r0: (nothing) => A
   modifier: I (lowers the rate)
   rate = (((Ga * A * A) / (I + 0.001)) + A0)
   with Ga = 0.08 s-1
   in c0
2. r1: A => (nothing)
   rate = (Ua * A)
   in c0
3. r2: (nothing) => I
   modifier: A (raises the rate)
   rate = ((Gi * A * A) + I0)
   with Gi = 0.12 s-1.uM-1
   in c0
4. r3: I => (nothing)
   rate = (Ui * I)
   in c0

Parameters
A0 = 0.01 uM2; Ua = 0.03 s-1; I0 = 0 uM.s-1; Ui = 0.03 s-1